Reaction: NADP+ + 3alpha,7alpha,12alpha-Trihydroxy-5beta-cholanate <-> H+ + NADPH + 3-Oxocholic acid (SABIO-RK)

Bifidobacterium sp.: 3alpha-hydroxycholanate dehydrogenase (EC 1.1.1.52). Source: Degradation of steroids by intestinal bacteria. II. Enzymes catalysing the oxidoreduction of the 3 alpha-, 7 alpha- and 12 alpha-hydroxyl groups in cholic acid, and the dehydroxylation of the 7-hydroxyl group (PMID 4392598).
  NADP+ + 3alpha,7alpha,12alpha-Trihydroxy-5beta-cholanate => 3-Oxocholic acid + NADPH + H+; rate law Michaelis-Menten; pH 9.5, 22 °C; Km(3alpha,7alpha,12alpha-Trihydroxy-5beta-cholanate) 0.00028 M, concentration(3alpha,7alpha,12alpha-Trihydroxy-5beta-cholanate) 4e-05 to 0.001 M, concentration(NADP+) 0.000267 M
Clostridium perfringens: 3alpha-hydroxycholanate dehydrogenase (EC 1.1.1.52). Source: Degradation of steroids by intestinal bacteria. II. Enzymes catalysing the oxidoreduction of the 3 alpha-, 7 alpha- and 12 alpha-hydroxyl groups in cholic acid, and the dehydroxylation of the 7-hydroxyl group (PMID 4392598).
  NADP+ + 3alpha,7alpha,12alpha-Trihydroxy-5beta-cholanate => NADPH + 3-Oxocholic acid + H+; rate law Michaelis-Menten; pH 9.5, 22 °C; concentration(NADP+) 0.000267 M, concentration(3alpha,7alpha,12alpha-Trihydroxy-5beta-cholanate) 4e-05 to 0.001 M, Km(3alpha,7alpha,12alpha-Trihydroxy-5beta-cholanate) 8.6e-05 M
Homo sapiens: 3alpha-hydroxysteroid dehydrogenase (B-specific) (EC 1.1.1.50), AKR1C4 (P17516). Source: Structural and functional comparison of two human liver dihydrodiol dehydrogenases associated with 3 alpha-hydroxysteroid dehydrogenase activity (PMID 1554355).
  NADP+ + 3alpha,7alpha,12alpha-Trihydroxy-5beta-cholanate => 3-Oxocholic acid + H+ + NADPH; tissue liver; rate law Michaelis-Menten; pH 7.4, 25 °C; Km(3alpha,7alpha,12alpha-Trihydroxy-5beta-cholanate) 2.4e-05 M, concentration(NADP+) 0.00025 M, kcat 0.25 s^-1